rock2b (ZFIN:ZDB-GENE-060125-2)
GO-CAM causal activity model. Organism: Danio rerio.

Annotated activities:
- rock2b acts causally upstream of or within epithelial cilium movement involved in determination of left/right asymmetry [mutant phenotype: PMID 21098560]
- rock2b acts causally upstream of or within Kupffer's vesicle development [mutant phenotype: PMID 21098560]